Escherichia coli str. B substr. BL21(DE3) (BioModels MODEL2408040002): Transport reactions (part 5 of 7)
Organism: Escherichia coli
831 reactions and 495 genes.
The model assigns no subsystems; reactions are grouped by the KEGG pathway of their KEGG reaction, so a group may be only a fragment of its pathway.

484. Magnesium (Mg+2) ABC transporter (ubtake, periplasm) (MG2uabcpp), EC 3.6.3.2
   ATP [cytosol] + H2O [cytosol] + Magnesium [periplasm] -> ADP [cytosol] + H+ [cytosol] + Magnesium [cytosol] + Phosphate [cytosol]
   Genes: mgtA [ECD_04110]

485. Magnesium (Mg+2) transport in/out via proton antiport (periplasm) (MG2t3_2pp)
   2 H+ [cytosol] + Magnesium [periplasm] <-> 2 H+ [periplasm] + Magnesium [cytosol]

486. Magnesium (+2) transport in via diffusion (MG2tpp)
   Magnesium [periplasm] -> Magnesium [cytosol]
   Genes: corA [ECD_03692]

487. Zinc (Zn+2) transport via diffusion (extracellular to periplasm) (Zn2tex)
   Zinc [extracellular space] <-> Zinc [periplasm]
   Genes: ompN [ECD_01348] or phoE [ECD_00238] or ompF [ECD_00933] or ompC [ECD_02142]

488. Zinc (Zn+2) transport via ABC system (periplasm) (ZNabcpp), EC 3.6.3.5
   ATP [cytosol] + H2O [cytosol] + Zinc [periplasm] -> ADP [cytosol] + H+ [cytosol] + Phosphate [cytosol] + Zinc [cytosol]
   Genes: znuC [ECD_01829] and znuB [ECD_01830] and znuA [ECD_01828]

489. Zinc (Zn+2) ABC transporter, efflux (periplasm) (ZN2abcpp), EC 3.6.3.5
   ATP [cytosol] + H2O [cytosol] + Zinc [cytosol] -> ADP [cytosol] + H+ [cytosol] + Phosphate [cytosol] + Zinc [periplasm]
   Genes: zntA [ECD_03318]

490. Zinc transport in via permease (no H+) (ZN2tpp)
   Zinc [periplasm] -> Zinc [cytosol]
   Genes: zupT [ECD_02912]

491. Zinc (Zn+2) transport out via proton antiport (periplasm) (ZN2t3pp)
   H+ [periplasm] + Zinc [cytosol] -> H+ [cytosol] + Zinc [periplasm]
   Genes: fieF [ECD_03800] or zitB [ECD_00705]

492. Cadmium (Cd+2) transport via diffusion (extracellular to periplasm) (CD2tex)
   Cadmium [extracellular space] <-> Cadmium [periplasm]
   Genes: ompN [ECD_01348] or phoE [ECD_00238] or ompF [ECD_00933] or ompC [ECD_02142]

493. Cadmium (+2) transport in via permease (no H+) (CD2tpp)
   Cadmium [periplasm] -> Cadmium [cytosol]
   Genes: zupT [ECD_02912]

494. Cadmium (Cd+2) transport out via proton antiport (periplasm) (CD2t3pp)
   Cadmium [cytosol] + H+ [periplasm] -> Cadmium [periplasm] + H+ [cytosol]
   Genes: fieF [ECD_03800] or zitB [ECD_00705]

495. Cadmium (Cd+2) ABC transporter (periplasm) (CD2abcpp), EC 3.6.3.3, 3.6.3.46
   ATP [cytosol] + Cadmium [cytosol] + H2O [cytosol] -> ADP [cytosol] + Cadmium [periplasm] + H+ [cytosol] + Phosphate [cytosol]
   Genes: zntA [ECD_03318]

496. 1,4-alpha-D-glucan transport via diffusion (extracellular to periplasm) irreversible (14GLUCANtexi), EC 2.4.1.161
   1,4-alpha-D-glucan [extracellular space] -> 1,4-alpha-D-glucan [periplasm]
   Genes: lamB [ECD_03908]

497. 1,4-alpha-D-glucan transport via ABC system (periplasm) (14GLUCANabcpp)
   1,4-alpha-D-glucan [periplasm] + ATP [cytosol] + H2O [cytosol] -> 1,4-alpha-D-glucan [cytosol] + ADP [cytosol] + H+ [cytosol] + Phosphate [cytosol]
   Genes: malK [ECD_03907] and malG [ECD_03904] and malE [ECD_03906] and malF [ECD_03905]

498. Arsenite transport via diffusion (extracellular to periplasm) (ASO3tex)
   Arsenite [extracellular space] <-> Arsenite [periplasm]
   Genes: ompN [ECD_01348] or phoE [ECD_00238] or ompF [ECD_00933] or ompC [ECD_02142]

499. 2-O-alpha-mannosyl-D-glycerate transport via diffusion (extracellular to periplasm) (MANGLYCtex)
   2(alpha-D-Mannosyl)-D-glycerate [extracellular space] <-> 2(alpha-D-Mannosyl)-D-glycerate [periplasm]
   Genes: ompN [ECD_01348] or phoE [ECD_00238] or ompF [ECD_00933] or ompC [ECD_02142]

500. 2-O-alpha-mannosyl-D-glycerate transport via PEP:Pyr PTS (periplasm) (MANGLYCptspp)
   2(alpha-D-Mannosyl)-D-glycerate [periplasm] + Phosphoenolpyruvate [cytosol] -> 2(alpha-D-Mannosyl-6-phosphate)-D-glycerate [cytosol] + Pyruvate [cytosol]
   Genes: mngA [ECD_00690] and ptsH [ECD_02315] and ptsI [ECD_02316]

501. D-fructuronate transport via diffusion (extracellular) (FRUURtex)
   D-Fructuronate [extracellular space] <-> D-Fructuronate [periplasm]
   Genes: ompN [ECD_01348] or phoE [ECD_00238] or ompF [ECD_00933] or ompC [ECD_02142]

502. D-fructuronate transport via proton symport, reversible (periplasm) (FRUURt2rpp)
   D-Fructuronate [periplasm] + H+ [periplasm] <-> D-Fructuronate [cytosol] + H+ [cytosol]
   Genes: gntP [ECD_04190]

503. Enterobacterial common antigen transferase (flippase, cytoplasm to periplasm) (ECAtpp)
   Undecaprenyl-diphospho N-acetylglucosamine-N-acetylmannosaminuronate-N-acetamido-4,6-dideoxy-D-galactose [cytosol] -> Undecaprenyl-diphospho N-acetylglucosamine-N-acetylmannosaminuronate-N-acetamido-4,6-dideoxy-D-galactose [periplasm]
   Genes: wzxE [ECD_03670]

504. D-glycerate transport via diffusion (extracellular to periplasm) (GLYCAtex)
   (R)-Glycerate [extracellular space] <-> (R)-Glycerate [periplasm]
   Genes: ompN [ECD_01348] or phoE [ECD_00238] or ompF [ECD_00933] or ompC [ECD_02142]

505. D-glycerate transport via proton symport, reversible (periplasm) (GLYCAt2rpp)
   (R)-Glycerate [periplasm] + H+ [periplasm] <-> (R)-Glycerate [cytosol] + H+ [cytosol]
   Genes: garP [ECD_02992] or gudP [ECD_02634]

506. H2O transport via diffusion (periplasm) (H2Otpp)
   H2O [periplasm] <-> H2O [cytosol]
   Genes: aqpZ [ECD_00880] (can also be spontaneous)

507. Cobalt (Co+2) transport via diffusion (extracellular to periplasm) (COBALT2tex)
   Co2+ [extracellular space] <-> Co2+ [periplasm]
   Genes: ompN [ECD_01348] or phoE [ECD_00238] or ompF [ECD_00933] or ompC [ECD_02142]

508. Cobalt transport in via permease (no H+) (COBALT2tpp)
   Co2+ [periplasm] -> Co2+ [cytosol]
   Genes: zupT [ECD_02912] or corA [ECD_03692]

509. Cobalt (Co+2) ABC transporter (periplasm) (COBALT2abcpp)
   ATP [cytosol] + Co2+ [cytosol] + H2O [cytosol] -> ADP [cytosol] + Co2+ [periplasm] + H+ [cytosol] + Phosphate [cytosol]
   Genes: zntA [ECD_03318]

510. Cobalt (Co+2) transport out via proton antiport (periplasm) (COBALT2t3pp)
   Co2+ [cytosol] + H+ [periplasm] -> Co2+ [periplasm] + H+ [cytosol]
   Genes: zitB [ECD_00705] or fieF [ECD_03800]

511. DIMP transport via diffusion (extracellular to periplasm) (DIMPtex)
   DIMP C10H12N4O7P [extracellular space] <-> DIMP C10H12N4O7P [periplasm]
   Genes: ompN [ECD_01348] or phoE [ECD_00238] or ompF [ECD_00933] or ompC [ECD_02142]

512. Xanthosine transport via diffusion (extracellular to periplasm) (XTSNtex)
   Xanthosine [extracellular space] <-> Xanthosine [periplasm]
   Genes: ompN [ECD_01348] or phoE [ECD_00238] or ompF [ECD_00933] or ompC [ECD_02142]

513. Deoxyadenosine transport via diffusion (extracellular to periplasm) (DADNtex)
   Deoxyadenosine [extracellular space] <-> Deoxyadenosine [periplasm]
   Genes: tsx [ECD_00359]

514. Deoxyadenosine transport in via proton symport (periplasm) (DADNt2pp)
   Deoxyadenosine [periplasm] + H+ [periplasm] -> Deoxyadenosine [cytosol] + H+ [cytosol]
   Genes: nupC [ECD_02302] or nupG [ECD_02794]

515. Dihydroxyacetone transport via diffusion (extracellular to periplasm) (DHAtex)
   Dihydroxyacetone [extracellular space] <-> Dihydroxyacetone [periplasm]
   Genes: ompN [ECD_01348] or phoE [ECD_00238] or ompF [ECD_00933] or ompC [ECD_02142]

516. Dihydroxyacetone transport via facilitated diffusion (periplasm) (DHAtpp)
   Dihydroxyacetone [periplasm] <-> Dihydroxyacetone [cytosol]

517. Ethanol transport via diffusion (extracellular to periplasm) (ETOHtex)
   Ethanol [extracellular space] <-> Ethanol [periplasm]
   Genes: ompN [ECD_01348] or phoE [ECD_00238] or ompF [ECD_00933] or ompC [ECD_02142]

518. Ethanol reversible transport via diffusion (periplasm) (ETOHtrpp)
   Ethanol [periplasm] <-> Ethanol [cytosol]
   Genes: none (spontaneous)

519. Acetoacetate transport via diffusion (extracellular to periplasm) (ACACtex)
   Acetoacetate [extracellular space] <-> Acetoacetate [periplasm]
   Genes: ompN [ECD_01348] or phoE [ECD_00238] or ompF [ECD_00933] or ompC [ECD_02142]

520. Acetoacetate transport via proton symport  (periplasm) (ACACt2pp)
   Acetoacetate [periplasm] + H+ [periplasm] <-> Acetoacetate [cytosol] + H+ [cytosol]
   Genes: atoE [ECD_02150]

521. N-acetylneuraminate transport via diffusion (extracellular to periplasm) (ACNAMtex)
   N-Acetylneuraminate [extracellular space] <-> N-Acetylneuraminate [periplasm]
   Genes: ompF [ECD_00933] or nanC [ECD_04178] or ompC [ECD_02142]

522. N-acetylneuraminate proton symport (periplasm) (ACNAMt2pp)
   N-Acetylneuraminate [periplasm] + H+ [periplasm] -> N-Acetylneuraminate [cytosol] + H+ [cytosol]
   Genes: nanT [ECD_03084]

523. Arsenite efflux via ATP hydrolysis (periplasm) (ASO3t8pp), EC 3.6.3.16
   Arsenite [cytosol] + ATP [cytosol] + H2O [cytosol] -> ADP [cytosol] + Arsenite [periplasm] + H+ [cytosol] + Phosphate [cytosol]
   Genes: arsB [ECD_03351]

524. H2s transport via diffusion (extracellular to periplasm) (H2Stex)
   Hydrogen sulfide [extracellular space] <-> Hydrogen sulfide [periplasm]
   Genes: phoE [ECD_00238] or ompN [ECD_01348] or ompC [ECD_02142] or ompF [ECD_00933]

525. LalaDgluMdapDala (pentapeptide) transport via diffusion (extracellular to periplasm) (4PEPTtex)
   L-alanine-D-glutamate-meso-2,6-diaminoheptanedioate-D-alanine [extracellular space] <-> L-alanine-D-glutamate-meso-2,6-diaminoheptanedioate-D-alanine [periplasm]
   Genes: ompN [ECD_01348] or phoE [ECD_00238] or ompF [ECD_00933] or ompC [ECD_02142]

526. Tetrapeptide (LalaDgluMdapDala) transport via ABC system (periplasm) (4PEPTabcpp)
   L-alanine-D-glutamate-meso-2,6-diaminoheptanedioate-D-alanine [periplasm] + ATP [cytosol] + H2O [cytosol] -> L-alanine-D-glutamate-meso-2,6-diaminoheptanedioate-D-alanine [cytosol] + ADP [cytosol] + H+ [cytosol] + Phosphate [cytosol]
   Genes: (oppC [ECD_01219] and oppF [ECD_01221] and oppA [ECD_01217] and oppB [ECD_01218] and oppD [ECD_01220]) or (yejB [ECD_02108] and yejA [ECD_02107] and yejF [ECD_02110] and yejE [ECD_02109])

527. H2s transport (periplasm) (H2St1pp)
   Hydrogen sulfide [cytosol] -> Hydrogen sulfide [periplasm]
   Genes: none (spontaneous)

528. Copper (Cu+2) transport via diffusion (extracellular to periplasm) (CU2tex)
   Copper [extracellular space] <-> Copper [periplasm]
   Genes: phoE [ECD_00238] or ompN [ECD_01348] or ompC [ECD_02142] or ompF [ECD_00933]

529. Copper transport in via permease (no H+) (CU2tpp)
   Copper [periplasm] -> Copper [cytosol]
   Genes: zupT [ECD_02912]

530. Copper (Cu+2) ABC transporter (periplasm) (CU2abcpp), EC 3.6.3.-, 3.6.3.4
   ATP [cytosol] + Copper [cytosol] + H2O [cytosol] -> ADP [cytosol] + Copper [periplasm] + H+ [cytosol] + Phosphate [cytosol]
   Genes: zntA [ECD_03318]

531. Chloride (Cl-1) transport via diffusion (extracellular to periplasm) (CLtex)
   Chloride [extracellular space] <-> Chloride [periplasm]
   Genes: ompN [ECD_01348] or phoE [ECD_00238] or ompF [ECD_00933] or ompC [ECD_02142]

532. Chloride transport out via proton antiport (2:1) (periplasm) (CLt3_2pp)
   2 Chloride [periplasm] + H+ [cytosol] -> 2 Chloride [cytosol] + H+ [periplasm]
   Genes: clcA [ECD_00154]

533. Chloride ion transport in via diffusion (periplasm) (CLtipp)
   Chloride [periplasm] -> Chloride [cytosol]
   Genes: clcB [ECD_01561]

534. L-proline transport via diffusion (extracellular to periplasm) (PROtex)
   L-Proline [extracellular space] <-> L-Proline [periplasm]
   Genes: phoE [ECD_00238] or ompN [ECD_01348] or ompC [ECD_02142] or ompF [ECD_00933]

535. L-proline transport via ABC system (periplasm) (PROabcpp)
   ATP [cytosol] + H2O [cytosol] + L-Proline [periplasm] -> ADP [cytosol] + H+ [cytosol] + Phosphate [cytosol] + L-Proline [cytosol]
   Genes: proW [ECD_02534] and proV [ECD_02533] and proX [ECD_02535]

536. L-proline reversible transport via proton symport (periplasm) (PROt2rpp)
   H+ [periplasm] + L-Proline [periplasm] <-> H+ [cytosol] + L-Proline [cytosol]
   Genes: proP [ECD_03982] or proY [ECD_00350]

537. Na+/Proline-L symporter (periplasm) (PROt4pp)
   Sodium [periplasm] + L-Proline [periplasm] -> Sodium [cytosol] + L-Proline [cytosol]
   Genes: putP [ECD_01018]

538. D-sorbitol transport via diffusion (extracellular to periplasm) (SBTtex)
   D-Sorbitol [extracellular space] <-> D-Sorbitol [periplasm]
   Genes: ompN [ECD_01348] or phoE [ECD_00238] or ompF [ECD_00933] or ompC [ECD_02142]

539. D-sorbitol transport via PEP:Pyr PTS (periplasm) (SBTptspp)
   Phosphoenolpyruvate [cytosol] + D-Sorbitol [periplasm] -> Pyruvate [cytosol] + D-Sorbitol 6-phosphate [cytosol]
   Genes: srlA [ECD_02552] and srlB [ECD_02554] and ptsI [ECD_02316] and srlE [ECD_02553] and ptsH [ECD_02315]

540. Alpha-ketoglutarate transport via diffusion (extracellular to periplasm) (AKGtex)
   2-Oxoglutarate [extracellular space] <-> 2-Oxoglutarate [periplasm]
   Genes: ompN [ECD_01348] or phoE [ECD_00238] or ompF [ECD_00933] or ompC [ECD_02142]

541. 2-oxoglutarate reversible transport via symport (periplasm) (AKGt2rpp)
   2-Oxoglutarate [periplasm] + H+ [periplasm] <-> 2-Oxoglutarate [cytosol] + H+ [cytosol]
   Genes: kgtP [ECD_02481]

542. Allantoin transport via diffusion (extracellular to periplasm) (ALLTNtex)
   Allantoin [extracellular space] <-> Allantoin [periplasm]
   Genes: ompN [ECD_01348] or phoE [ECD_00238] or ompF [ECD_00933] or ompC [ECD_02142]

543. Allantoin transport in via proton symport (periplasm) (ALLTNt2rpp)
   Allantoin [periplasm] + H+ [periplasm] <-> Allantoin [cytosol] + H+ [cytosol]
   Genes: allW [ECD_00461]

544. L-asparagine transport via diffusion (extracellular to periplasm) (ASNtex)
   L-Asparagine [extracellular space] <-> L-Asparagine [periplasm]
   Genes: ompN [ECD_01348] or phoE [ECD_00238] or ompF [ECD_00933] or ompC [ECD_02142]

545. L-asparagine reversible transport via proton symport (periplasm) (ASNt2rpp)
   L-Asparagine [periplasm] + H+ [periplasm] <-> L-Asparagine [cytosol] + H+ [cytosol]
   Genes: ansP [ECD_01410]

546. Tyramine transport via diffusion (extracellular to periplasm) (TYMtex)
   Tyramine [extracellular space] <-> Tyramine [periplasm]
   Genes: ompN [ECD_01348] or phoE [ECD_00238] or ompF [ECD_00933] or ompC [ECD_02142]

547. CMP transport via diffusion (extracellular to periplasm) (CMPtex)
   CMP [extracellular space] <-> CMP [periplasm]
   Genes: ompN [ECD_01348] or phoE [ECD_00238] or ompF [ECD_00933] or ompC [ECD_02142]

548. DUMP transport via diffusion (extracellular to periplasm) (DUMPtex)
   DUMP [extracellular space] <-> DUMP [periplasm]
   Genes: ompN [ECD_01348] or phoE [ECD_00238] or ompF [ECD_00933] or ompC [ECD_02142]

549. XMP transport via diffusion (extracellular to periplasm) (XMPtex)
   Xanthosine 5'-phosphate [extracellular space] <-> Xanthosine 5'-phosphate [periplasm]
   Genes: ompN [ECD_01348] or phoE [ECD_00238] or ompF [ECD_00933] or ompC [ECD_02142]

550. LalaDgluMdap (tripeptide) transport via diffusion (extracellular to periplasm) (3PEPTtex)
   L-alanine-D-glutamate-meso-2,6-diaminoheptanedioate [extracellular space] <-> L-alanine-D-glutamate-meso-2,6-diaminoheptanedioate [periplasm]
   Genes: ompN [ECD_01348] or phoE [ECD_00238] or ompF [ECD_00933] or ompC [ECD_02142]

551. Tripeptide (LalaDgluMdap) transport via ABC system (periplasm) (3PEPTabcpp)
   L-alanine-D-glutamate-meso-2,6-diaminoheptanedioate [periplasm] + ATP [cytosol] + H2O [cytosol] -> L-alanine-D-glutamate-meso-2,6-diaminoheptanedioate [cytosol] + ADP [cytosol] + H+ [cytosol] + Phosphate [cytosol]
   Genes: (yejB [ECD_02108] and yejA [ECD_02107] and yejF [ECD_02110] and yejE [ECD_02109]) or (mppA [ECD_01307] and oppF [ECD_01221] and oppC [ECD_01219] and oppB [ECD_01218] and oppD [ECD_01220]) or (oppB [ECD_01218] and oppF [ECD_01221] and oppC [ECD_01219] and oppD [ECD_01220] and oppA [ECD_01217])

552. GlcNAc-anhMurNAc transport via diffusion (extracellular to periplasm) (ANHGMtex)
   N-Acetyl-D-glucosamine(anhydrous)N-Acetylmuramic acid [extracellular space] <-> N-Acetyl-D-glucosamine(anhydrous)N-Acetylmuramic acid [periplasm]
   Genes: ompN [ECD_01348] or phoE [ECD_00238] or ompF [ECD_00933] or ompC [ECD_02142]

553. GlcNAc-anhMurNAc transport in via proton symport (periplasm) (AGMt2pp)
   N-Acetyl-D-glucosamine(anhydrous)N-Acetylmuramic acid [periplasm] + H+ [periplasm] -> N-Acetyl-D-glucosamine(anhydrous)N-Acetylmuramic acid [cytosol] + H+ [cytosol]
   Genes: ampG [ECD_00384]

554. Transport (cytoplasm to periplasm) (ULA4Ntppi)
   Undecaprenyl phosphate-4-amino-4-deoxy-L-arabinose [cytosol] -> Undecaprenyl phosphate-4-amino-4-deoxy-L-arabinose [periplasm]
   Genes: arnF [ECD_02185] and arnE [ECD_02184]

555. Formaldehyde transport via diffusion (extracellular to periplasm) (FALDtex)
   Formaldehyde [extracellular space] <-> Formaldehyde [periplasm]
   Genes: ompN [ECD_01348] or phoE [ECD_00238] or ompF [ECD_00933] or ompC [ECD_02142]

556. Formaldehyde transport via diffusion (periplasm) (FALDtpp)
   Formaldehyde [periplasm] <-> Formaldehyde [cytosol]
   Genes: none (spontaneous)

557. D-cysteine transport via diffusion (extracellular to periplasm) (CYSDtex)
   D-Cysteine [extracellular space] <-> D-Cysteine [periplasm]
   Genes: ompN [ECD_01348] or phoE [ECD_00238] or ompF [ECD_00933] or ompC [ECD_02142]

558. D-cysteine uptake via ABC system (periplasm) (CYSDabcpp)
   ATP [cytosol] + D-Cysteine [periplasm] + H2O [cytosol] -> ADP [cytosol] + D-Cysteine [cytosol] + H+ [cytosol] + Phosphate [cytosol]

559. Glycero-3-phospho-1-inositol transport via diffusion (extracellular to periplasm) (G3PItex)
   Sn-Glycero-3-phospho-1-inositol [extracellular space] <-> Sn-Glycero-3-phospho-1-inositol [periplasm]
   Genes: ompN [ECD_01348] or phoE [ECD_00238] or ompF [ECD_00933] or ompC [ECD_02142]

560. Sn-glycerol-3-phosphoethanolamine transport via ABC system (periplasm) (G3PIabcpp)
   ATP [cytosol] + Sn-Glycero-3-phospho-1-inositol [periplasm] + H2O [cytosol] -> ADP [cytosol] + Sn-Glycero-3-phospho-1-inositol [cytosol] + H+ [cytosol] + Phosphate [cytosol]
   Genes: ugpB [ECD_03302] and ugpC [ECD_03299] and ugpE [ECD_03300] and ugpA [ECD_03301]

561. Glycerophoglycerol transport via diffusion (extracellular to periplasm) (G3PGtex)
   Glycerophosphoglycerol [extracellular space] <-> Glycerophosphoglycerol [periplasm]
   Genes: ompN [ECD_01348] or phoE [ECD_00238] or ompF [ECD_00933] or ompC [ECD_02142]

562. Sn-glycerol-3-phosphoglycerol transport via ABC system (periplasm) (G3PGabcpp)
   ATP [cytosol] + Glycerophosphoglycerol [periplasm] + H2O [cytosol] -> ADP [cytosol] + Glycerophosphoglycerol [cytosol] + H+ [cytosol] + Phosphate [cytosol]
   Genes: ugpB [ECD_03302] and ugpC [ECD_03299] and ugpE [ECD_03300] and ugpA [ECD_03301]

563. Glycero-3-phosphoethanolamine transport via diffusion (extracellular to periplasm) (G3PEtex)
   Sn-Glycero-3-phosphoethanolamine [extracellular space] <-> Sn-Glycero-3-phosphoethanolamine [periplasm]
   Genes: ompC [ECD_02142] or ompF [ECD_00933] or ompN [ECD_01348] or phoE [ECD_00238]

564. Sn-glycerol-3-phosphoethanolamine transport via ABC system (periplasm) (G3PEabcpp)
   ATP [cytosol] + Sn-Glycero-3-phosphoethanolamine [periplasm] + H2O [cytosol] -> ADP [cytosol] + Sn-Glycero-3-phosphoethanolamine [cytosol] + H+ [cytosol] + Phosphate [cytosol]
   Genes: ugpB [ECD_03302] and ugpC [ECD_03299] and ugpE [ECD_03300] and ugpA [ECD_03301]

565. Glycero-3-phosphocholine transport via diffusion (extracellular to periplasm) (G3PCtex)
   Sn-Glycero-3-phosphocholine [extracellular space] <-> Sn-Glycero-3-phosphocholine [periplasm]
   Genes: ompN [ECD_01348] or phoE [ECD_00238] or ompF [ECD_00933] or ompC [ECD_02142]

566. Sn-glycerol-3-phosphocholine transport via ABC system (periplasm) (G3PCabcpp)
   ATP [cytosol] + Sn-Glycero-3-phosphocholine [periplasm] + H2O [cytosol] -> ADP [cytosol] + Sn-Glycero-3-phosphocholine [cytosol] + H+ [cytosol] + Phosphate [cytosol]
   Genes: ugpB [ECD_03302] and ugpC [ECD_03299] and ugpE [ECD_03300] and ugpA [ECD_03301]

567. DAMP transport via diffusion (extracellular to periplasm) (DAMPtex)
   DAMP [extracellular space] <-> DAMP [periplasm]
   Genes: ompN [ECD_01348] or phoE [ECD_00238] or ompF [ECD_00933] or ompC [ECD_02142]

568. DCMP transport via diffusion (extracellular to periplasm) (DCMPtex)
   DCMP [extracellular space] <-> DCMP [periplasm]
   Genes: ompN [ECD_01348] or phoE [ECD_00238] or ompF [ECD_00933] or ompC [ECD_02142]

569. DGMP transport via diffusion (extracellular to periplasm) (DGMPtex)
   DGMP [extracellular space] <-> DGMP [periplasm]
   Genes: ompN [ECD_01348] or phoE [ECD_00238] or ompF [ECD_00933] or ompC [ECD_02142]

570. DTMP transport via diffusion (extracellular to periplasm) (DTMPtex)
   DTMP [extracellular space] <-> DTMP [periplasm]
   Genes: ompN [ECD_01348] or phoE [ECD_00238] or ompF [ECD_00933] or ompC [ECD_02142]

571. GMP transport via diffusion (extracellular to periplasm) (GMPtex)
   GMP [extracellular space] <-> GMP [periplasm]
   Genes: ompF [ECD_00933] or ompC [ECD_02142] or phoE [ECD_00238] or ompN [ECD_01348]

572. IMP transport via diffusion (extracellular to periplasm) (IMPtex)
   IMP [extracellular space] <-> IMP [periplasm]
   Genes: ompN [ECD_01348] or phoE [ECD_00238] or ompF [ECD_00933] or ompC [ECD_02142]

573. UMP transport via diffusion (extracellular to periplasm) (UMPtex)
   UMP [extracellular space] <-> UMP [periplasm]
   Genes: ompC [ECD_02142] or ompF [ECD_00933] or ompN [ECD_01348] or phoE [ECD_00238]

574. D-glucose 1-phosphate transport via diffusion (G1Ptex)
   D-Glucose 1-phosphate [extracellular space] <-> D-Glucose 1-phosphate [periplasm]
   Genes: ompN [ECD_01348] or phoE [ECD_00238] or ompF [ECD_00933] or ompC [ECD_02142]

575. Copper transport out via proton antiport (CUt3)
   Cu+ [cytosol] + H+ [extracellular space] -> Cu+ [extracellular space] + H+ [cytosol]
   Genes: cusF [ECD_00534] and cusC [ECD_00533] and cusB [ECD_00535] and cusA [ECD_00536]

576. Shikimate transport via diffusion (extracellular to periplasm) (SKMtex)
   Shikimate [extracellular space] <-> Shikimate [periplasm]
   Genes: ompN [ECD_01348] or phoE [ECD_00238] or ompF [ECD_00933] or ompC [ECD_02142]

577. Shikimate transport in via proton symport (periplasm) (SKMt2pp)
   H+ [periplasm] + Shikimate [periplasm] -> H+ [cytosol] + Shikimate [cytosol]
   Genes: shiA [ECD_01893]

578. Manganese (Mn+2) transport via diffusion (extracellular to periplasm) (MNtex)
   Manganese [extracellular space] <-> Manganese [periplasm]
   Genes: ompN [ECD_01348] or phoE [ECD_00238] or ompF [ECD_00933] or ompC [ECD_02142]

579. Manganese (Mn+2) transport in via proton symport (periplasm) (MNt2pp)
   H+ [periplasm] + Manganese [periplasm] -> H+ [cytosol] + Manganese [cytosol]
   Genes: mntH [ECD_02301]

580. Manganese (Mn+2) transport out via proton antiport (periplasm) (MN2t3pp)
   H+ [periplasm] + Manganese [cytosol] -> H+ [cytosol] + Manganese [periplasm]
   Genes: fieF [ECD_03800] or zitB [ECD_00705]

581. Manganese transport in via permease (no H+) (MN2tpp)
   Manganese [periplasm] -> Manganese [cytosol]
   Genes: zupT [ECD_02912]

582. Manganese transport in via permease (no H+) (MN2tipp)
   Manganese [cytosol] -> Manganese [periplasm]
   Genes: mntP [ECD_01791]

583. D-galactose 1-phosphate transport via diffusion (extracellular to periplasm) (GAL1Ptex)
   Alpha-D-Galactose 1-phosphate [extracellular space] <-> Alpha-D-Galactose 1-phosphate [periplasm]
   Genes: ompN [ECD_01348] or phoE [ECD_00238] or ompF [ECD_00933] or ompC [ECD_02142]

584. Superoxide anion transport via diffusion (extracellular to periplasm) (O2Stex)
   Superoxide anion [extracellular space] <-> Superoxide anion [periplasm]
   Genes: phoE [ECD_00238] or ompN [ECD_01348] or ompC [ECD_02142] or ompF [ECD_00933]

585. L-homoserineserine efflux via proton symport (HOMt2pp)
   H+ [periplasm] + L-Homoserine [cytosol] -> H+ [cytosol] + L-Homoserine [periplasm]
   Genes: rhtA [ECD_00780] or rhtB [ECD_03703]

586. L-homoserine transport via diffusion (extracellular to periplasm) (HOMtex)
   L-Homoserine [extracellular space] <-> L-Homoserine [periplasm]
   Genes: ompN [ECD_01348] or phoE [ECD_00238] or ompF [ECD_00933] or ompC [ECD_02142]

587. SO2 transport via diffusion (extracellular to periplasm) (SO2tex)
   Sulfur dioxide [extracellular space] <-> Sulfur dioxide [periplasm]
   Genes: ompN [ECD_01348] or phoE [ECD_00238] or ompF [ECD_00933] or ompC [ECD_02142]

588. SO2 transport via diffusion (periplasm) (SO2tpp)
   Sulfur dioxide [periplasm] <-> Sulfur dioxide [cytosol]
   Genes: none (spontaneous)

589. L-cysteine export via facilitated transport (CYStpp)
   L-Cysteine [cytosol] -> L-Cysteine [periplasm]
   Genes: eamB [ECD_02472] or eamA [ECD_01492]

590. O-Acetyl-L-serine export via facilitated transport (ACSERtpp)
   O-Acetyl-L-serine [cytosol] -> O-Acetyl-L-serine [periplasm]
   Genes: eamB [ECD_02472] or eamA [ECD_01492]

591. O-Acetyl-L-serine transport via diffusion (extracellular to periplasm) (ACSERtex)
   O-Acetyl-L-serine [extracellular space] <-> O-Acetyl-L-serine [periplasm]
   Genes: phoE [ECD_00238] or ompN [ECD_01348] or ompC [ECD_02142] or ompF [ECD_00933]

592. 2-Acyl-sn-glycero-3-phosphoethanolamine (n-C12:0) transporter via facilitated diffusion (periplasm) (2AGPE120tipp)
   2-Acyl-sn-glycero-3-phosphoethanolamine (n-C12:0) [periplasm] -> 2-Acyl-sn-glycero-3-phosphoethanolamine (n-C12:0) [cytosol]
   Genes: lplT [ECD_02683]

593. 2-Acyl-sn-glycero-3-phosphatidate (n-C12:0) transporter via facilitated diffusion (periplasm) (2AGPA120tipp)
   2-dodecanoyl-sn-glycerol 3-phosphate [periplasm] -> 2-dodecanoyl-sn-glycerol 3-phosphate [cytosol]
   Genes: lplT [ECD_02683]

594. 2-Acyl-sn-glycero-3-phosphoglycerol (n-C18:0) transporter via facilitated diffusion (periplasm) (2AGPG180tipp)
   2-Acyl-sn-glycero-3-phosphoglycerol (n-C18:0) [periplasm] -> 2-Acyl-sn-glycero-3-phosphoglycerol (n-C18:0) [cytosol]
   Genes: lplT [ECD_02683]

595. D-alanyl-D-alanine (DalaDala) transport via diffusion (extracellular to periplasm) (ALAALAtex)
   D-Alanyl-D-alanine [extracellular space] <-> D-Alanyl-D-alanine [periplasm]
   Genes: ompN [ECD_01348] or phoE [ECD_00238] or ompF [ECD_00933] or ompC [ECD_02142]

596. D-alanyl-D-alanine (DalaDala) transport via ABC system (periplasm) (ALAALAabcpp)
   D-Alanyl-D-alanine [periplasm] + ATP [cytosol] + H2O [cytosol] -> ADP [cytosol] + D-Alanyl-D-alanine [cytosol] + H+ [cytosol] + Phosphate [cytosol]
   Genes: (dppF [ECD_03391] and dppC [ECD_03393] and dppA [ECD_03395] and dppB [ECD_03394] and dppD [ECD_03392]) or (ddpC [ECD_01443] and ddpB [ECD_01444] and ddpA [ECD_01445] and ddpF [ECD_01441] and ddpD [ECD_01442])

597. Nitrate transport via diffusion (extracellular to periplasm) (NO3tex)
   Nitrate [extracellular space] <-> Nitrate [periplasm]
   Genes: ompF [ECD_00933] or ompN [ECD_01348] or phoE [ECD_00238] or ompC [ECD_02142]

598. Nitrate reductase (Ubiquinol-8) (NO3R1bpp)
   Nitrate [periplasm] + Ubiquinol-8 [cytosol] -> H2O [periplasm] + Nitrite [periplasm] + Ubiquinone-8 [cytosol]
   Genes: napH [ECD_02131] and napG [ECD_02132] and napC [ECD_02129] and napB [ECD_02130] and napA [ECD_02133]

599. Tetradecenoate transport via facilitated irreversible diffusion (extracellular to periplasm) (TTDCEAtexi)
   Tetradecenoate (n-C14:1) [extracellular space] -> Tetradecenoate (n-C14:1) [periplasm]
   Genes: fadL [ECD_02268]

600. Fatty-acid-CoA ligase (tetradecenoate transport via vectoral Co-A coupling) (FACOAL141t2pp)
   ATP [cytosol] + Coenzyme A [cytosol] + H+ [periplasm] + Tetradecenoate (n-C14:1) [periplasm] -> AMP [cytosol] + H+ [cytosol] + Diphosphate [cytosol] + Tetradecenoyl-CoA (n-C14:1CoA) [cytosol]
   Genes: fadK [ECD_01670] or fadD [ECD_01775]

601. Hexadecenoate transport via facilitated irreversible diffusion (extracellular to periplasm) (HDCEAtexi)
   Hexadecenoate (n-C16:1) [extracellular space] -> Hexadecenoate (n-C16:1) [periplasm]
   Genes: fadL [ECD_02268]

602. Fatty-acid-CoA ligase (hexadecenoate transport via vectoral Co-A coupling) (FACOAL161t2pp)
   ATP [cytosol] + Coenzyme A [cytosol] + H+ [periplasm] + Hexadecenoate (n-C16:1) [periplasm] -> AMP [cytosol] + H+ [cytosol] + Hexadecenoyl-CoA (n-C16:1CoA) [cytosol] + Diphosphate [cytosol]
   Genes: fadD [ECD_01775] or fadK [ECD_01670]

603. 2-Acyl-sn-glycero-3-phosphoglycerol (n-C14:0) transporter via facilitated diffusion (periplasm) (2AGPG140tipp)
   2-Acyl-sn-glycero-3-phosphoglycerol (n-C14:0) [periplasm] -> 2-Acyl-sn-glycero-3-phosphoglycerol (n-C14:0) [cytosol]
   Genes: lplT [ECD_02683]

604. 2-Acyl-sn-glycero-3-phosphoglycerol (n-C16:0) transporter via facilitated diffusion (periplasm) (2AGPG160tipp)
   2-Acyl-sn-glycero-3-phosphoglycerol (n-C16:0) [periplasm] -> 2-Acyl-sn-glycero-3-phosphoglycerol (n-C16:0) [cytosol]
   Genes: lplT [ECD_02683]

605. 2-Acyl-sn-glycero-3-phosphoglycerol (n-C14:1) transporter via facilitated diffusion (periplasm) (2AGPG141tipp)
   2-Acyl-sn-glycero-3-phosphoglycerol (n-C14:1) [periplasm] -> 2-Acyl-sn-glycero-3-phosphoglycerol (n-C14:1) [cytosol]
   Genes: lplT [ECD_02683]

606. 2-Acyl-sn-glycero-3-phosphoglycerol (n-C16:1) transporter via facilitated diffusion (periplasm) (2AGPG161tipp)
   2-Acyl-sn-glycero-3-phosphoglycerol (n-C16:1) [periplasm] -> 2-Acyl-sn-glycero-3-phosphoglycerol (n-C16:1) [cytosol]
   Genes: lplT [ECD_02683]

607. 2-Acyl-sn-glycero-3-phosphoglycerol (n-C18:1) transporter via facilitated diffusion (periplasm) (2AGPG181tipp)
   2-Acyl-sn-glycero-3-phosphoglycerol (n-C18:1) [periplasm] -> 2-Acyl-sn-glycero-3-phosphoglycerol (n-C18:1) [cytosol]
   Genes: lplT [ECD_02683]